TRNA-queuosine biosynthesis in Anaeromyxobacter sp. (strain K)

Class: tRNA modification

Member: S-adenosylmethionine:tRNA ribosyltransferase-isomerase, gene queA (AnaeK_1305), UniProt B4UID2, EC 2.4.99.17
  7-aminomethyl-7-carbaguanosine(34) in tRNA + S-adenosyl-L-methionine = epoxyqueuosine(34) in tRNA + adenine + L-methionine + 2 H(+) [RHEA:32155]
  Location: Cytoplasm
  Function: Transfers and isomerizes the ribose moiety from AdoMet to the 7-aminomethyl group of 7-deazaguanine (preQ1-tRNA) to give epoxyqueuosine (oQ-tRNA).
  Evidence for the pathway: by sequence model
Member: NADPH-dependent 7-cyano-7-deazaguanine reductase, gene queF (AnaeK_4219), UniProt B4UI08, EC 1.7.1.13
  7-aminomethyl-7-carbaguanine + 2 NADP(+) = 7-cyano-7-carbaguanine + 2 NADPH + 3 H(+) [RHEA:13409]
  Location: Cytoplasm
  Function: Catalyzes the NADPH-dependent reduction of 7-cyano-7-deazaguanine (preQ0) to 7-aminomethyl-7-deazaguanine (preQ1).
  Evidence for the pathway: by sequence model
